Relations of Homo sapiens CYP26C1 in KEGG, through Pathway Commons
The pairs below are inferred automatically from reactions and complexes. Any citations are for those, not for the pair itself.

CYP26C1 catalyses a step that follows the step catalysed by AOX1.